phosphatidylcholine synthase (pcs, PA3857)

Organism: Pseudomonas aeruginosa PAO1
Location: Cytoplasmic Membrane
General function: cellular lipid metabolic process, phospholipid biosynthetic process
Specific function: phosphotransferase activity, for other substituted phosphate groups, phosphatidylcholine synthase activity, phosphatidylcholine synthase activity

Reactions:
Choline + CDPDIACYLGLYCEROL => PHOSPHATIDYLCHOLINE + CMP + Hydrogen ion

Gene Ontology:
Component: membrane
Function: phosphotransferase activity, for other substituted phosphate groups; phosphatidylcholine synthase activity; phosphatidylcholine synthase activity
Process: cellular lipid metabolic process; phospholipid biosynthetic process